Relations of Homo sapiens PPM1G in PhosphoSitePlus, through Pathway Commons

PPM1G has its phosphorylation controlled by ATM [PMID 17525332, 18077418, 21712546, 21983960, 22424773, 22617229 and 7 more].